Koduru2022 - Leuconostoc mesenteroides subsp. mesenteroides ATCC 8293 (BioModels MODEL2311240001): Valine, leucine and isoleucine degradation
Organism: Leuconostoc mesenteroides subsp. mesenteroides ATCC 8293
14 reactions and 12 genes.

1. alcohol dehydrogenase (Isobutanol), EC 1.1.1.1
   Isobutyl alcohol + Nicotinamide adenine dinucleotide <-> Proton + Isobutyraldehyde + Nicotinamide adenine dinucleotide - reduced  (cytoplasm)
   Genes: adhE or adhP

2. 3-hydroxyisobutyrate dehydrogenase, EC 1.1.1.31
   (S)-3-Hydroxyisobutyrate + Nicotinamide adenine dinucleotide -> Proton + (S)-Methylmalonate semialdehyde + Nicotinamide adenine dinucleotide - reduced  (cytoplasm)
   Genes: LEUM_RS10075

3. beta-aminobutyric transaminase, EC 2.6.1.22
   L-Glutamate + (S)-Methylmalonate semialdehyde <-> L-3-Amino-isobutanoate + 2-Oxoglutarate  (cytoplasm)
   Genes: LEUM_RS02715

4. 4-aminobutanoate:2-oxoglutarate aminotransferase, EC 2.6.1.19
   4-Aminobutanoate + 2-Oxoglutarate -> L-Glutamate + Succinic semialdehyde  (cytoplasm)
   Genes: LEUM_RS02715

5. (3S)-3-methyl-2-oxopentanoate carboxy-lyase, EC 4.1.1.72
   (S)-3-Methyl-2-oxopentanoate + Proton -> 2-methylbutanal + Carbon dioxide  (cytoplasm)
   Genes: ilvB

6. (3S)-3-methyl-2-oxobutanoate carboxy-lyase, EC 4.1.1.72
   3-Methyl-2-oxobutanoate + Proton -> Carbon dioxide + Isobutyraldehyde  (cytoplasm)
   Genes: ilvB

7. 3-isopropylmalate dehydratase, EC 4.2.1.33
   2-Isopropylmaleate + Water <-> 3-Carboxy-2-hydroxy-4-methylpentanoate  (cytoplasm)
   Genes: leuC and leuD

8. (R)-2-Methylmalate hydro-lyase (2-methylmaleate-forming), EC 4.2.1.35
   (R)-2-Methylmalate -> 2-Methylmaleate + Water  (cytoplasm)
   Genes: leuD and leuC

9. (R)-2-Methylmalate hydro-lyase (2-methylmaleate-forming), EC 4.2.1.35
   2-Methylmaleate + Water <-> D-erythro-3-Methylmalate  (cytoplasm)
   Genes: leuD and leuC

10. 3-hydroxyisobutyrate dehydrogenase, EC 1.1.1.31
   3 Hydroxy 2 methylpropanoate + Nicotinamide adenine dinucleotide -> 2 Methyl 3 oxopropanoate + Proton + Nicotinamide adenine dinucleotide - reduced  (cytoplasm)
   Genes: LEUM_RS10075

11. 2 oxoisovalerate dehydrogenase acylating 4 methyl 2 oxopentaoate, EC 1.2.1.25
   4-Methyl-2-oxopentanoate + Coenzyme A + Nicotinamide adenine dinucleotide <-> Carbon dioxide + Isovaleryl-CoA + Nicotinamide adenine dinucleotide - reduced  (cytoplasm)
   Genes: LEUM_RS03595 and LEUM_RS03590 and LEUM_RS03600 and lpdA

12. 2 oxoisovalerate dehydrogenase acylating 3 methyl 2 oxobutanoate, EC 1.2.1.25
   3-Methyl-2-oxobutanoate + Coenzyme A + Nicotinamide adenine dinucleotide -> Carbon dioxide + Isobutyryl_CoA + Nicotinamide adenine dinucleotide - reduced  (cytoplasm)
   Genes: LEUM_RS03595 and LEUM_RS03590 and LEUM_RS03600 and lpdA

13. 2 oxoisovalerate dehydrogenase acylating 3 methyl 2 oxopentanoate, EC 1.2.1.25
   (S)-3-Methyl-2-oxopentanoate + Coenzyme A + Nicotinamide adenine dinucleotide -> 2 Methylbutanoyl CoA + Carbon dioxide + Nicotinamide adenine dinucleotide - reduced  (cytoplasm)
   Genes: LEUM_RS03595 and LEUM_RS03590 and LEUM_RS03600 and lpdA

14. 4-methyl-2-oxopentanoate decarboxylase, EC 4.1.1.72
   4-Methyl-2-oxopentanoate + Proton -> 3-methylbutanal + Carbon dioxide  (cytoplasm)
   Genes: LEUM_RS10005